CD4 T cell dynamics - Workshop v2 (SBML model, repository KevinJChen/cellcollective)

Publication: PMID 3423523

Compartments: extracellular; cytosol

Species
- IL12 [extracellular]: symbol S_1; fixed. Interleukin-12
- Th2 Inhibitor [extracellular]: symbol S_3; fixed. This node inhibits Th2 cells.
- Th17 Inhibitor [extracellular]: symbol S_4; fixed. This node inhibits Th17 cells.
- Th1 Inhibitor [extracellular]: symbol S_5; fixed. This node inhibits Th1 cells.
- IL4 [extracellular]: symbol S_6; fixed. Interleukin 4 [Homo sapiens (human)] UniProt ID: P05112 Gene Name: IL4 NCBI Gene ID: 3565
- TGFb [extracellular]: symbol S_9; fixed. Transforming growth factor, beta 1 [Homo sapiens (human)] UniProt ID: P01137 Gene Name: TGFB1 NCBI Gene ID: 7040
- Pathogen [extracellular]: symbol S_10; fixed. This node represents a pathogen detected by the innate immune system.
- IL6 [extracellular]: symbol S_11; fixed. Interleukin-6 Pro-inflammatory cytokine UniProt ID: P05231 Gene ID: 3569
- Treg Inhibitor [extracellular]: symbol S_12; fixed. This node inhibits Treg cells.
- IFNg [extracellular]: symbol S_16; fixed. Interferon, gamma [Homo sapiens(human)] UniProt ID: P01579 Gene Name: IFNG NCBI Gene ID: 3458
- Th17 [cytosol]: symbol S_2; initial 0; levels 0-1. Th17 CD4 T Cell
- Treg [cytosol]: symbol S_7; initial 0; levels 0-1. Treg CD4 T Cell
- NaiveCD4TCell [cytosol]: symbol S_8; initial 0; levels 0-1. Represents, naive CD4 T cell. This cell type has the potential to differentiate into Th1, Th2, Th17, and Treg CD4 T cells.
- Th1 [cytosol]: symbol S_13; initial 0; levels 0-1. Th1 CD4 T Cell
- AntigenPresentingCell [cytosol]: symbol S_14; initial 0; levels 0-1. Represents cells such as dendritic cells and macrophages.
- Th2 [cytosol]: symbol S_15; initial 0; levels 0-1. Th2 CD4 T Cell

Logical rules
- Th17 [cytosol]: level 1 if S_2 = 1 and not (S_7 = 1 or S_15 = 1 or S_4 = 1 or S_13 = 1) or S_9 = 1 and S_11 = 1 and S_8 = 1 and not (S_7 = 1 or S_15 = 1 or S_4 = 1 or S_13 = 1); otherwise 0
   inputs: Th1 [cytosol] (inhibits), TGFb [extracellular] (activates), IL6 [extracellular] (activates), Treg [cytosol] (inhibits), Th17 [cytosol] (activates), NaiveCD4TCell [cytosol] (activates), Th2 [cytosol] (inhibits), Th17 Inhibitor [extracellular] (inhibits)
   TGFb in conjunction with naive CD4 T cells activate Th17. IL6 activates Th17. Th1, Th17Inhibitor, Th2, and Treg inhibit Th17. Th17 activates Th17.
- Treg [cytosol]: level 1 if S_7 = 1 and not (S_11 = 1 or S_12 = 1) or S_9 = 1 and S_8 = 1 and not (S_11 = 1 or S_12 = 1); otherwise 0
   inputs: TGFb [extracellular] (activates), IL6 [extracellular] (inhibits), Treg [cytosol] (activates), NaiveCD4TCell [cytosol] (activates), Treg Inhibitor [extracellular] (inhibits)
- NaiveCD4TCell [cytosol]: level 1 if S_14 = 1; otherwise 0
   inputs: AntigenPresentingCell [cytosol] (activates)
   AntigenPresentingCD4TCell activates NaiveCD4TCell.
- Th1 [cytosol]: level 1 if S_13 = 1 and not (S_2 = 1 or S_7 = 1 or S_5 = 1 or S_15 = 1) or S_16 = 1 and S_8 = 1 and not (S_2 = 1 or S_7 = 1 or S_5 = 1 or S_15 = 1) or S_1 = 1 and S_8 = 1 and not (S_2 = 1 or S_7 = 1 or S_5 = 1 or S_15 = 1); otherwise 0
   inputs: Th1 [cytosol] (activates), Treg [cytosol] (inhibits), IL12 [extracellular] (activates), NaiveCD4TCell [cytosol] (activates), Th17 [cytosol] (inhibits), IFNg [extracellular] (activates), Th2 [cytosol] (inhibits), Th1 Inhibitor [extracellular] (inhibits)
   IFNg, when naive CD4 T cells are present, activates Th1 differentiation. IL12, when naive CD4 T cells are present, activates Th1 differentiation. Th17, Th1Inhibitor, Th2, and Treg inhibit Th1 differentiaion. Th1 cells positively regulate their own differentiation.
- AntigenPresentingCell [cytosol]: level 1 if S_10 = 1; otherwise 0
   inputs: Pathogen [extracellular] (activates)
   Pathogen activates AntigenPresentingCell.
- Th2 [cytosol]: level 1 if S_6 = 1 and S_8 = 1 and not (S_3 = 1 or S_2 = 1 or S_7 = 1 or S_13 = 1) or S_15 = 1 and not (S_3 = 1 or S_2 = 1 or S_7 = 1 or S_13 = 1); otherwise 0
   inputs: Th1 [cytosol] (inhibits), Th2 Inhibitor [extracellular] (inhibits), IL4 [extracellular] (activates), Treg [cytosol] (inhibits), NaiveCD4TCell [cytosol] (activates), Th17 [cytosol] (inhibits), Th2 [cytosol] (activates)